# PRDM8 (PR/SET domain 8)

Organism: Homo sapiens
Source: CollecTRI2
Regulator class: DNA-binding transcription factor
Content: signed links from curated resources and from text mining of abstracts (ExTRI2); counts in brackets are statements of an increase or a decrease

Activated targets (1):
- POU3F2 (POU class 3 homeobox 2): ExTRI2; PMID 26283595

Repressed targets (4):
- CDH11 (cadherin 11): ExTRI2 (0 up, 2 down); PMID 22284184
- CYP17A1 (cytochrome P450 family 17 subfamily A member 1): GEREDB; PMID 19646955
- LHCGR (luteinizing hormone/choriogonadotropin receptor): ExTRI2; PMID 19646955
- NAP1L1 (nucleosome assembly protein 1 like 1): ExTRI2; PMID 29572888

Targets with no sign in the literature, given a negative sign by the database's default rules (2):
- EBF3 (EBF transcription factor 3): ExTRI2; PMID 29113800
- PRKCA (protein kinase C alpha): ExTRI2; PMID 26023183
